# PTK6 (protein tyrosine kinase 6)

Organism: Homo sapiens
Source: PhosphoSitePlus regulatory sites

Modified sites with a known effect (2):
- Y342 phosphorylation: RLIKEDVyLSHDHNI | domain PK_Tyr_Ser-Thr | function: phosphorylation; enzymatic activity, induced | process: signaling pathway regulation | protein binding: Brk (induced) | note: induces DOK1 phosphorylation;   regulates TCR/CD28 signaling | PMID 12121988; 14676834; 34145060
- Y447 phosphorylation: RLSSFTSyENPT___ | function: molecular association, regulation; enzymatic activity, inhibited | protein binding: Akt1 (disrupted) | PMID 12121988; 14676834; 15539407

Protein type: EC 2.7.10.2; KINASE; Kinase, protein; Protein kinase, TK; Protein kinase, tyrosine (non-receptor)
UniProt: Q13882
